MNXR111793: ATP:5-fluorodeoxyuridine 5'-phosphotransferase

Reaction: H(+) + ATP + floxuridine = 5-fluorodeoxyuridine monophosphate + ADP
Mass and charge balanced.
EC numbers: 2.7.1.21 (thymidine kinase)

The same reaction in each source database:
- KEGG R08233 (ATP:5-fluorodeoxyuridine 5'-phosphotransferase): 5-Fluorodeoxyuridine + ATP <=> 5-Fluorodeoxyuridine monophosphate + ADP
- ModelSEED rxn11761 (ATP:5-fluorodeoxyuridine 5'-phosphotransferase; R08233): ATP + Floxuridine = ADP + H+ + 5-Fluorodeoxyuridine monophosphate
